Organism: Herpetosiphon aurantiacus ATCC 23779
Source: RegPrecise 3
Regulator type: RNA regulatory element
Size: 1 genes in 1 operons
Method: comparative genomics reconstruction; positions are relative to the first gene's start codon

Regulated operons:
- thiB. Element: ACAACCGCTAGGGGA... at -160 (score 78.2). Genes: thiB (Haur_0261): Thiamin ABC transporter, substrate-binding component.

Regulon: TPP regulon
Biological process: Thiamine biosynthesis
Effector: Thiamine pyrophosphate
Regulator family: RF00059
Regulog: TPP - Chloroflexia
